MNXR184318: reaction in the MetaNetX namespace

Reaction: a 5'-hydroxy-adenosine-3'-[RNA] + an [RNA]-3'-cytidine-2',3'-cyclophosphate = an [RNA] containing cytidine-adenosine pair
Not balanced or not checked.
Compounds:
- a 5'-hydroxy-adenosine-3'-[RNA] (MNXM743767; metacycM:5prime-Hydroxy-Adenosine-3prime-RNA), C10H12N5O7P*, charge -1, SMILES [*]OP(=O)([O-])O[C@H]1[C@@H](O)[C@H](N2C=NC3=C2N=CN=C3N)O[C@@H]1CO
- an [RNA]-3'-cytidine-2',3'-cyclophosphate (MNXM744026; metacycM:RNA-3-Cytidine-23-Cyclophosphate), C9H10N3O10P2*, charge -2, SMILES [*]OP(=O)([O-])OC[C@H]1O[C@@H](N2C=CC(N)=NC2=O)[C@@H]2OP(=O)([O-])O[C@@H]21
- an [RNA] containing cytidine-adenosine pair (MNXM744034; metacycM:RNA-Containing-Cytidine-Adenosine), C19H22N8O17P3*2, charge -3, SMILES [*]OP(=O)([O-])OC[C@H]1O[C@@H](N2C=CC(N)=NC2=O)[C@H](O)[C@@H]1OP(=O)([O-])OC[C@H]1O[C@@H](N2C=NC3=C2N=CN=C3N)[C@H](O)[C@@H]1OP(=O)([O-])O[*]

The same reaction in each source database:
- MetaCyc RXN-19939: an [RNA] containing cytidine-adenosine pair => an [RNA]-3'-cytidine-2',3'-cyclophosphate + a 5'-hydroxy-adenosine-3'-[RNA]
- ModelSEED rxn41926: RNA-Containing-Cytidine-Adenosine = 5prime-Hydroxy-Adenosine-3prime-RNA + RNA-3-Cytidine-23-Cyclophosphate
